(±)-alpha-Narcotine
Organism: Homo sapiens

Receptors in cell-cell communication lists:
1. TAS2R1 (Taste receptor type 2 member 1): listed by MetaLinksDB; metabolite binding; score 900
2. TAS2R10 (Taste receptor type 2 member 10): listed by MetaLinksDB; metabolite binding; score 900
3. TAS2R13 (Taste receptor type 2 member 13): listed by MetaLinksDB; metabolite binding; score 900
4. TAS2R14 (Taste receptor type 2 member 14): listed by MetaLinksDB; metabolite binding; score 900
5. TAS2R16 (Taste receptor type 2 member 16): listed by MetaLinksDB; metabolite binding; score 900
6. TAS2R19 (Taste receptor type 2 member 19): listed by MetaLinksDB; metabolite binding; score 900
7. TAS2R20 (Taste receptor type 2 member 20): listed by MetaLinksDB; metabolite binding; score 909
8. TAS2R3 (Taste receptor type 2 member 3): listed by MetaLinksDB; metabolite binding; score 909
9. TAS2R30 (Taste receptor type 2 member 30): listed by MetaLinksDB; metabolite binding; score 900
10. TAS2R31 (Taste receptor type 2 member 31): listed by MetaLinksDB; metabolite binding; score 900
11. TAS2R38 (Taste receptor type 2 member 38): listed by MetaLinksDB; metabolite binding; score 900
12. TAS2R39 (Taste receptor type 2 member 39): listed by MetaLinksDB; metabolite binding; score 900
13. TAS2R4 (Taste receptor type 2 member 4): listed by MetaLinksDB; metabolite binding; score 911
14. TAS2R40 (Taste receptor type 2 member 40): listed by MetaLinksDB; metabolite binding; score 900
15. TAS2R41 (Taste receptor type 2 member 41): listed by MetaLinksDB; metabolite binding; score 900
16. TAS2R42 (Taste receptor type 2 member 42): listed by MetaLinksDB; metabolite binding; score 908
17. TAS2R43 (Taste receptor type 2 member 43): listed by MetaLinksDB; metabolite binding; score 900
18. TAS2R46 (Taste receptor type 2 member 46): listed by MetaLinksDB; metabolite binding; score 900
19. TAS2R5 (Taste receptor type 2 member 5): listed by MetaLinksDB; metabolite binding; score 907
20. TAS2R50 (Taste receptor type 2 member 50): listed by MetaLinksDB; metabolite binding; score 927
21. TAS2R60 (Taste receptor type 2 member 60): listed by MetaLinksDB; metabolite binding; score 900
22. TAS2R7 (Taste receptor type 2 member 7): listed by MetaLinksDB; metabolite binding; score 900
23. TAS2R8 (Taste receptor type 2 member 8): listed by MetaLinksDB; metabolite binding; score 900
24. TAS2R9 (Taste receptor type 2 member 9): listed by MetaLinksDB; metabolite binding; score 900